Gamma-aminobutyrate (GABA) shunt

Functional roles, each with the reactions it catalyses.

NAD-dependent 4-hydroxybutyrate dehydrogenase (EC 1.1.1.61)
  NAD + 4-Hydroxybutanoate <=> NADH + H+ + 4-Oxobutanoate (rxn01201)
Succinate-semialdehyde dehydrogenase [NAD] (EC 1.2.1.24)
  H2O + NAD + 4-Oxobutanoate => NADH + Succinate + 2 H+ (rxn00508)
2-(acetamidomethylene)succinate hydrolase (EC 3.5.1.29)
  2 H2O + H+ + 2-(Acetamidomethylene)succinate => CO2 + NH3 + Acetate + 4-Oxobutanoate (rxn01205)
Succinate-semialdehyde dehydrogenase [NADP+] (EC 1.2.1.16)
  H2O + NADP + 4-Oxobutanoate => NADPH + Succinate + 2 H+ (rxn00509)
Pyridoxine 4-oxidase (EC 1.1.3.12)
  O2 + Pyridoxol => H2O2 + Pyridoxal (rxn01252)
4-hydroxyphenylacetate 3-monooxygenase (EC 1.14.13.3)
  NADH + O2 + H+ + 4-Hydroxyphenylacetate => H2O + NAD + Homoprotocatechuate (rxn01945)
  NADH + O2 + H+ + 3-Hydroxyphenylacetate => H2O + NAD + Homoprotocatechuate (rxn02363)
4-hydroxybutyrate:acetyl-CoA CoA transferase (EC 2.3.1.-)
  Acetyl-CoA + 4-Hydroxybutanoate <=> Acetate + 4-Hydroxybutyryl-CoA (rxn03641)
4-hydroxybutanoyl-CoA dehydratase (EC 4.2.1.-)
  4-Hydroxybutyryl-CoA <=> H2O + 3-Butenoyl-CoA (rxn03642)
Vinylacetyl-CoA Delta-isomerase (EC 5.3.3.3)
  3-Butenoyl-CoA <=> Crotonyl-CoA (rxn02171)
Gamma-glutamyl-aminobutyraldehyde dehydrogenase (EC 1.2.1.-)
  H2O + NAD + gamma-glutamyl-gamma-butyraldehyde => NADH + 2 H+ + gamma-Glutamyl-GABA (rxn05126)
  H2O + NADP + gamma-glutamyl-gamma-butyraldehyde => NADPH + 2 H+ + gamma-Glutamyl-GABA (rxn05127)
Glutaminase (EC 3.5.1.2)
  H2O + L-Glutamine => NH3 + L-Glutamate (rxn00189)
Glutamate decarboxylase (EC 4.1.1.15)
  L-Glutamate + H+ => CO2 + GABA (rxn00194)
Glutamate decarboxylase, eukaryotic type (EC 4.1.1.15)
  L-Glutamate + H+ => CO2 + GABA (rxn00194)
Glutamate decarboxylase, mammalian 65 kDa isoform (EC 4.1.1.15)
  L-Glutamate + H+ => CO2 + GABA (rxn00194)
Gamma-aminobutyrate:alpha-ketoglutarate aminotransferase (EC 2.6.1.19)
  2-Oxoglutarate + GABA <=> L-Glutamate + 4-Oxobutanoate (rxn01204)
Probable glutamate/gamma-aminobutyrate antiporter
  L-Glutamate [outside] + GABA [inside] <=> L-Glutamate [inside] + GABA [outside] (rxn10136)
gamma-aminobutyrate (GABA) permease
  H+ [outside] + GABA [outside] <=> H+ [inside] + GABA [inside] (rxn05564)
Putrescine aminotransferase (EC 2.6.1.82)
  2-Oxoglutarate + Putrescine <=> L-Glutamate + 4-Aminobutanal (rxn00856)
4-aminobutyraldehyde dehydrogenase (EC 1.2.1.19)
  H2O + NAD + 4-Aminobutanal => NADH + 2 H+ + GABA (rxn01851)
Ferredoxin-dependent glutamate synthase (EC 1.4.7.1)
  2 L-Glutamate + 2 Oxidizedferredoxin <=> 2-Oxoglutarate + L-Glutamine + 2 H+ + 2 Reducedferredoxin (rxn12822)

Class: Experimental Subsystems